Determinants of Innate Immunity in Visceral Leishmaniasis and Their Implication in Vaccine Development
Determinants of Innate Immunity in Visceral Leishmaniasis and Their Implication in Vaccine Development. Greta Volpedo, et al. Front Immunol. 2021;12:748325. PMC8546207, F4

Critical roles of dendritic cells in immunity against Leishmania parasites. 1) Leishmania promastigotes are injected into the host via needle injection or sand fly injection. 2) DCs interact with Leishmania parasites through TLR-2/4/9, Fc receptors and C-type lectin receptors. 3) Activation of DCs is indicated by the elevated expression of MHC-II/CD40/CD80/CD86. Leishmania infections also causes expression of co-inhibitory molecules. 4) DCs are the main producers of IL-12 in addition to TNF-α, IL-6, TGF-β, IL-23, and IL-1β, which determine the differentiation of naïve T cells. 5) Expression of IL-12 is affected by microRNAs, transcription factors such as HIF-1α and ligands such as VCAM-1/VLA-4. 6) Upon interaction with DCs in lymphoid tissues in presence of cytokine signals, naive T cells differentiate into Th1, Th2 or Th17 cells and produce pro-inflammatory cytokines IFN-γ, TNF-α, or anti-inflammatory cytokines IL-4, IL-13 or IL-17. 7) Infected DCs are characterized by upregulation of anerobic glycolysis, fatty acid synthesis, pentose phosphate pathway, and by down regulation of oxidative phosphorylation, which results in poor expansion of Th1 cells. 8) Vaccination with live attenuated Leishmania parasites has shown elevated IL-12 production and expansion of Th1 cells. 9) Similar to other innate immune cells, metabolomic immune regulation in DCs upon vaccination remains an unexplored area.

Text mining of the figure suggests these Homo sapiens genes: TLR2, CD40, CD86, CD80, TNF, IL1B, VCAM1
